Ligand: Clu
Organism: Mus musculus
Protein name: Clusterin

Receptors in cell-cell communication lists:
- Lrp8 (Low-density lipoprotein receptor-related protein 8): listed by CellTalkDB, ConnectomeDB2025, Yuzwa 2016; inferred from the human pair; PMID 24381170
- Vldlr (Very low-density lipoprotein receptor): listed by CellTalkDB, ConnectomeDB2025, Yuzwa 2016; inferred from the human pair; PMID 24381170
- Lrp2 (Low-density lipoprotein receptor-related protein 2): listed by CellTalkDB, ConnectomeDB2025; inferred from the human pair; PMID 10567218, 11772027, 7768901
- Plxna4 (Plexin-A4): listed by ConnectomeDB2025; PMID 27378688
- Trem2 (Triggering receptor expressed on myeloid cells 2): listed by ConnectomeDB2025; inferred from the human pair; PMID 27477018